Caption: Overview of a general bioinformatic work flow for metatranscriptome analysis. Common steps in the bioinformatic analysis of microbial transcriptomes: quality control of the sequences obtained by next-generation sequencing, alignment against the genomes of interest, phylogenetic assignment of the transcripts and metagenome, differential expression analysis and gene set or pathway enrichment analysis based on the obtained differentially expressed genes. In purple are software packages widely used for metatranscriptome analysis. HMP, Human Microbiome Project; HOMD, Human Oral Microbiome Database; LEfSe, linear discriminant analysis effect size.
Paper: Metatranscriptome of the Oral Microbiome in Health and Disease. J. Solbiati, et al. J Dent Res. 2018 May;97(5):492-500. PMC5958373, F3
Pathway figure: Overview of a general bioinformatic work flow for metatranscriptome analysis
